Nsrp1 (MGI:MGI:2144305)
Organism: Mus musculus
Type: Gene Ontology causal activity model

Annotated activities:
- Nsrp1 acts causally upstream of or within in utero embryonic development [mutant phenotype: PMID 21296756]